IRF2: innate immunity interactions
Curated in InnateDB. Organism: Homo sapiens.

B2M physically interacts with IRF2 (physical interaction; B2M dna). electrophoretic mobility supershift assay, T cell, T-lymphocyte cell line, PMID 12480693; electrophoretic mobility shift assay, monocyte, peripheral blood, PMID 12480693
BRD7 interacts with IRF2 (physical association). two hybrid, PMID 11025449; pull down, PMID 11025449
CIITA interacts with IRF2 (physical association). electrophoretic mobility supershift assay, B cell, plasmacytoma cell line, PMID 17300840; electrophoretic mobility shift assay, PMID 10956389; unspecified method, PMID 9916712
CIITA interacts with IRF2 (transcriptional regulation). electrophoretic mobility supershift assay, fibroblast, kidney, PMID 16982896; electrophoretic mobility supershift assay, lymphocyte, Burkitt lymphoma cell line, PMID 15950283; electrophoretic mobility supershift assay, PMID 10557076
CIITA physically interacts with IRF2 (physical interaction; CIITA dna). electrophoretic mobility supershift assay, PMID 12493643
COL1A2 interacts with IRF2 (physical association; COL1A2 dna). chromatin immunoprecipitation assays, fibroblast, lung fibroblast cell line, PMID 16091368; unspecified method, PMID 16091368
CXCL10 interacts with IRF2 (physical association; CXCL10 dna). electrophoretic mobility supershift assay, endothelial cell, umbilical vein endothelial cell line, PMID 17167270
CXCL11 interacts with IRF2 (physical association; CXCL11 dna). chromatin immunoprecipitation assays, lymphocyte, Burkitt lymphoma cell line, PMID 17202361
Complex of 12 interactors (physical association). anti tag coimmunoprecipitation, epithelial cell, embryonic kidney cell line, PMID 21903422
Complex of 3 interactors (physical association; IRF1 dna, ISG15 dna). electrophoretic mobility supershift assay, monocyte, histiocytic lymphoma cell, PMID 8943426
Complex of 3 interactors (physical association; IRF2 dna, IFNB1 dna). chromatin immunoprecipitation assays, epithelial cell, cervical cancer cell line, PMID 11090630
Complex of 3 interactors (physical association; TAP1 dna). electrophoretic mobility supershift assay, megakaryocytic leukemia cell line, PMID 15778351
Complex of 3 interactors (physical association; TAP1 dna, PSMB9 dna). electrophoretic mobility supershift assay, epithelial cell, kidney tumor cell, PMID 11059775
Complex of 3 interactors (physical association; TNFSF10 dna). electrophoretic mobility supershift assay, breast adenocarcinoma cell line, PMID 15241475
Complex of 3 interactors (physical interaction; IFNB1 dna). electrophoretic mobility supershift assay, PMID 9092512
Complex of 3 interactors (transcriptional regulation). electrophoretic mobility supershift assay, PMID 10557076
Complex of 3 interactors (transcriptional regulation; GBP1 dna). electrophoretic mobility supershift assay, PMID 10557076
Complex of 4 interactors (ubiquitination reaction; MDM2 as enzyme, IRF2 as enzyme target, UBA1 as enzyme, UBE2D1 as enzyme). enzymatic study, PMID 19032150
Complex of 7 interactors (physical association). affinity chromatography technology, monocyte, peripheral blood mononuclear cell, PMID 21220691
EP300 interacts with IRF2 (physical association). anti bait coimmunoprecipitation, monocyte, histiocytic lymphoma cell, PMID 11304541; affinity chromatography technology, PMID 11304541
ERAP2 interacts with IRF2 (transcriptional regulation; ERAP2 dna). electrophoretic mobility supershift assay, kidney cell line, PMID 15691326
IL4 interacts with IRF2 (transcriptional regulation; IL4 dna). electrophoretic mobility supershift assay, lymphocyte, T-lymphocyte, PMID 12479817; chromatin immunoprecipitation assays, T cell, T-lymphocyte cell line, PMID 12479817
IL7 interacts with IRF2 (transcriptional regulation; IL7 dna). electrophoretic mobility supershift assay, epithelial cell, colonic adenocarcinoma cell line, PMID 15226432; chromatin immunoprecipitation assays, epithelial cell, colorectal adenocarcinoma cell line, PMID 15226432
IRF2 interacts with CASP8 (transcriptional regulation). affinity chromatography technology, neuroblast, neuroblastoma cell line, PMID 17036321; chromatin immunoprecipitation assays, neuroblast, neuroblastoma cell line, PMID 17036321
IRF2 interacts with CD83 (physical association; CD83 dna). electrophoretic mobility supershift assay, dendritic cell, peripheral blood mononuclear cell, PMID 23339870
IRF2 interacts with CTSS (physical association; CTSS dna). electrophoretic mobility supershift assay, epithelial cell of lung, lung adenocarcinoma cell line, PMID 11970993; unspecified method, PMID 11970993
IRF2 interacts with CXCR4 (physical association). chromatin immunoprecipitation assay, microglial cell, microglial cell line, PMID 21447649
IRF2 interacts with CYBB (transcriptional regulation; CYBB dna). electrophoretic mobility supershift assay, erythroleukemia cell line, PMID 8798551
IRF2 interacts with DST (transcriptional regulation; DST dna). electrophoretic mobility supershift assay, keratinocyte, epidermis, PMID 15560761
IRF2 interacts with GBP1 (transcriptional regulation; GBP1 dna). electrophoretic mobility supershift assay, PMID 10557076
IRF2 interacts with IFNB1 (physical association; IRF2 dna, IFNB1 dna). unspecified method, PMID 2501084; chromatin immunoprecipitation assays, epithelial cell, cervical cancer cell line, PMID 11090630
IRF2 interacts with IFNGR1 (physical association; IFNGR1 dna). chromatin immunoprecipitation assays, esophageal squamous cell carcinoma cell, PMID 18281489
IRF2 interacts with IRF2BP1 (physical association). two hybrid, PMID 12799427; anti bait coimmunoprecipitation, epithelial cell, cervical cancer cell line, PMID 12799427; affinity chromatography technology, PMID 21903422; affinity chromatography technology, PMID 12799427
IRF2 interacts with ISG15 (physical association; ISG15 dna). electrophoretic mobility supershift assay, monocyte, histiocytic lymphoma cell, PMID 12055236
IRF2 interacts with Irf1 (physical association). electrophoretic mobility supershift assay, erythroblast, Friend erythroleukemia cell line, PMID 10321737; unspecified method, PMID 9988718
IRF2 interacts with Irf8 (physical association). electrophoretic mobility shift assay, lymphocyte, PMID 8197182
IRF2 interacts with MDM2 (physical association). coimmunoprecipitation, epithelial cell, melanoma cell line, PMID 19032150; solid phase assay, PMID 19032150; affinity chromatography technology, PMID 19032150
IRF2 interacts with NR3C1 (physical association; NR3C1 dna). electrophoretic mobility supershift assay, T cell, T-lymphocyte cell line, PMID 15576464; unspecified method, PMID 15576464; unspecified method, PMID 15044598
IRF2 interacts with TAP1 (physical association; TAP1 dna). electrophoretic mobility supershift assay, megakaryocytic leukemia cell line, PMID 15778351; chromatin immunoprecipitation assays, lymphocyte, myeloma cell line, PMID 16982896; unspecified method, PMID 8885869; unspecified method, PMID 9632673
IRF2 interacts with TLR3 (physical association; TLR3 dna). electrophoretic mobility supershift assay, dendritic cell, monocyte-derived dendritic cell, PMID 12672806; unspecified method, PMID 12672806
IRF2 interacts with TNFSF10 (physical association; TNFSF10 dna). chromatin immunoprecipitation assays, breast adenocarcinoma cell line, PMID 15241475
IRF2 physically interacts with GTF2B (physical interaction). electrophoretic mobility shift assay, PMID 8887661
IRF2 physically interacts with IFNB1 (physical interaction; IFNB1 as promoter; IFNB1 dna). chromatin immunoprecipitation assays, epithelial cell, cervical cancer cell line, PMID 15494505; electrophoretic mobility supershift assay, epithelial cell, cervical cancer cell line, PMID 1579446; electrophoretic mobility supershift assay, PMID 9092512
IRF2 physically interacts with IFNB1 (physical interaction; IFNB1 dna). chromatin immunoprecipitation assays, epithelial cell, cervical cancer cell line, PMID 15494505; electrophoretic mobility supershift assay, epithelial cell, cervical cancer cell line, PMID 1579446; electrophoretic mobility supershift assay, PMID 9092512
IRF2 physically interacts with Irf8 (physical interaction). anti bait coimmunoprecipitation, PMID 8197182
IRF2 physically interacts with MYB (physical interaction; MYB dna). electrophoretic mobility supershift assay, promyelocyte, promyelocytic leukemia cell line, PMID 10739671
IRF2 physically interacts with PSMB9 (physical interaction; PSMB9 dna). electrophoretic mobility supershift assay, melanoma cell line, PMID 9632673
IRF2BP2 interacts with IRF2 (physical association). two hybrid, PMID 12799427; anti bait coimmunoprecipitation, epithelial cell, cervical cancer cell line, PMID 12799427; affinity chromatography technology, PMID 21903422; affinity chromatography technology, PMID 12799427
IRF8 interacts with IRF2 (physical association). electrophoretic mobility supershift assay, lymphocyte, B-lymphocyte cell line, PMID 7768900; affinity chromatography technology, PMID 7768900
IRF8 interacts with IRF2 (physical association; IRF2 dna). chromatin immunoprecipitation assays, monocyte, histiocytic lymphoma cell, PMID 19801548
KAT2B interacts with IRF2 (physical association). anti bait coimmunoprecipitation, monocyte, histiocytic lymphoma cell, PMID 11304541; affinity chromatography technology, PMID 11304541
MYH9 interacts with IRF2 (transcriptional regulation; MYH9 dna). electrophoretic mobility supershift assay, fibroblast, embryonic fibroblast cell line, PMID 15496418; chromatin immunoprecipitation assays, fibroblast, embryonic fibroblast cell line, PMID 15496418
NF1 interacts with IRF2 (physical association; NF1 dna). chromatin immunoprecipitation assays, monocyte, histiocytic lymphoma cell, PMID 17200120
PSMB10 physically interacts with IRF2 (physical interaction; PSMB10 dna). electrophoretic mobility supershift assay, endothelial cell, endothelial cell line, PMID 10575004
Phosphorylation of IRF2 by CSNK2A1 (phosphorylation reaction; CSNK2A1 as enzyme, IRF2 as enzyme target). protein kinase assay, PMID 9213219
SOCS1 physically interacts with IRF2 (physical interaction; SOCS1 dna). chromatin immunoprecipitation assays, monocyte, peripheral blood, PMID 15545275